Virus replication cycle
COVID-19 Disease Map. Organism: Homo sapiens.

Author: Marcio Acencio, Luxembourg Centre for Systens Biomedicine, University of Luxembourg Alexander Mazein, Luxembourg Centre for Systems Biomedicine (LCSB), University of Luxembourg Description: Set of pathways encompassing the replication cycle of SARS-CoV-2: attachment, entry, translation, transcription, replication, assembly and release.

Steps:
1. ACE2:SPIKE complex (2xS {N:3}:2xACE2 {N:2}) [SARS-CoV-2 virion] => S2 {exposed HR1-HR2-FP } [SARS-CoV-2 virion] + ACE2 {100 Kda fragment} + S1 {CendR} + ACE2 {15 Kda fragment} [epithelial cell] (catalysed by FURIN [epithelial cell], TMPRSS2 [epithelial cell]; inhibited by Camostat mesylate; PMID 32142651, 32362314)
2. S1 {CendR} + NRP1 [SARS-CoV-2 virion] => S1:NRP1 complex (S1 {CendR}:NRP1) [epithelial cell] (PMID 33082294, 33082293)
3. Nucleocapsid (2xN {oligomer}:(+)ss gRNA) [SARS-CoV-2 virion] + E [SARS-CoV-2 virion] + M [SARS-CoV-2 virion] + Orf7a [SARS-CoV-2 virion] => Nucleocapsid ((+)ss gRNA:2xN {oligomer}) [epithelial cell] + E [SARS-CoV-2 virion] + M [epithelial cell] + Orf7a [epithelial cell] (stimulated by S2 {6-HB conformation} [SARS-CoV-2 virion], cholesterol [epithelial cell], S1:NRP1 complex (S1 {CendR}:NRP1) [epithelial cell]; PMID 32047258, 32142651, 32944968, 32094589)
4. Nucleocapsid (2xN {oligomer}:(+)ss gRNA) [SARS-CoV-2 virion] + E [SARS-CoV-2 virion] + Orf7a [SARS-CoV-2 virion] + M [SARS-CoV-2 virion] => Nucleocapsid ((+)ss gRNA:2xN {oligomer}) [epithelial cell] + Orf7a [endosome] + E [endosome] + M [endosome] (stimulated by S2 {6-HB conformation} [SARS-CoV-2 virion]; PMID 32047258, 32142651)
5. Nucleocapsid ((+)ss gRNA:2xN {oligomer}) [epithelial cell] => (+)ss gRNA [epithelial cell] + N [epithelial cell] (SARS-CoV-2 (+)gRNA: NC_045512.2 N: P0DTC9; PMID 31226023)
6. N [epithelial cell] => (degraded)
7. N [epithelial cell] => 2xN {oligomer} [epithelial cell] (PMID 28720894)
8. 2xN {oligomer} [epithelial cell] => Replication transcription complex:N oligomer (2xN {oligomer}:Replication transcription complex) [double membrane vesicle viral factory] (PMID 28720894)
9. Replication transcription complex:N oligomer (2xN {oligomer}:Replication transcription complex) [double membrane vesicle viral factory] + (+)ss gRNA [double membrane vesicle viral factory] => Nucleocapsid (2xN {oligomer}:(+)ss gRNA) [endoplasmic reticulum-Golgi intermediate compartment] + Replication transcription complex [double membrane vesicle viral factory] (PMID 28720894)
10. Orf7b (-)ss sgmRNA [epithelial cell] => Orf7b ds sgmRNA [double membrane vesicle viral factory] (requires Replication transcription complex [double membrane vesicle viral factory]; PMID 22438542)
11. N (-)ss sgmRNA [epithelial cell] => N ds sgmRNA [double membrane vesicle viral factory] (requires Replication transcription complex [double membrane vesicle viral factory]; PMID 22438542)
12. Orf3a (-)ss sgmRNA [epithelial cell] => Orf3a ds sgmRNA [double membrane vesicle viral factory] (requires Replication transcription complex [double membrane vesicle viral factory]; PMID 22438542)
13. Orf8 (-)ss sgmRNA [epithelial cell] => Orf8 ds sgmRNA [double membrane vesicle viral factory] (requires Replication transcription complex [double membrane vesicle viral factory]; PMID 22438542)
14. Replication transcription complex [double membrane vesicle viral factory] => Replication transcription complex [double membrane vesicle viral factory]
15. Orf7a (-)ss sgmRNA [epithelial cell] => Orf7a ds sgmRNA [double membrane vesicle viral factory] (requires Replication transcription complex [double membrane vesicle viral factory]; PMID 22438542)
16. (-)ss gRNA [double membrane vesicle viral factory] => ds gRNA [double membrane vesicle viral factory] (requires Replication transcription complex [double membrane vesicle viral factory]; PMID 22438542)
17. Orf6 (-)ss sgmRNA [epithelial cell] => Orf6 ds sgmRNA [double membrane vesicle viral factory] (requires Replication transcription complex [double membrane vesicle viral factory]; PMID 22438542)
18. Orf14 (-)ss sgmRNA [epithelial cell] => Orf14 ds sgmRNA [double membrane vesicle viral factory] (requires Replication transcription complex [double membrane vesicle viral factory]; PMID 22438542)
19. Orf9b (-)ss sgmRNA [epithelial cell] => Orf9b ds sgmRNA [double membrane vesicle viral factory] (requires Replication transcription complex [double membrane vesicle viral factory]; PMID 22438542)
20. S (-)ss sgmRNA [epithelial cell] => S ds sgmRNA [double membrane vesicle viral factory] (requires Replication transcription complex [double membrane vesicle viral factory]; PMID 11142, 22438542)
21. Replication transcription complex [double membrane vesicle viral factory] => Replication transcription complex:N oligomer (2xN {oligomer}:Replication transcription complex) [double membrane vesicle viral factory]
22. E (-)ss sgmRNA [epithelial cell] => E ds sgmRNA [double membrane vesicle viral factory] (requires Replication transcription complex [double membrane vesicle viral factory]; PMID 11142, 22438542)
23. (+)ss gRNA [epithelial cell] => (-)ss gRNA [double membrane vesicle viral factory] (requires Replication transcription complex [double membrane vesicle viral factory]; PMID 22438542)
24. (-)ss gRNA [double membrane vesicle viral factory] => Orf7b (-)ss sgmRNA [epithelial cell] + N (-)ss sgmRNA [epithelial cell] + M (-)ss sgmRNA [epithelial cell] + E (-)ss sgmRNA [epithelial cell] + S (-)ss sgmRNA [epithelial cell] + Orf7a (-)ss sgmRNA [epithelial cell] + Orf6 (-)ss sgmRNA [epithelial cell] + Orf3a (-)ss sgmRNA [epithelial cell] + Orf8 (-)ss sgmRNA [epithelial cell] + Orf9b (-)ss sgmRNA [epithelial cell] + Orf14 (-)ss sgmRNA [epithelial cell] (requires Replication transcription complex [double membrane vesicle viral factory]; PMID 8830530)
25. M (-)ss sgmRNA [epithelial cell] => M ds sgmRNA [double membrane vesicle viral factory] (requires Replication transcription complex [double membrane vesicle viral factory]; PMID 22438542)
26. Orf7b ds sgmRNA [double membrane vesicle viral factory] => Orf7b (-)ss sgmRNA [double membrane vesicle viral factory] + Orf7b (+)ss sgmRNA [epithelial cell]
27. Orf7b (+)ss sgmRNA [epithelial cell] => Orf7b [rough endoplasmic reticulum] (requires Host translation complex [rough endoplasmic reticulum]; PMID 31226023, 27712623)
28. Orf7b [rough endoplasmic reticulum] => Orf7b [endoplasmic reticulum-Golgi intermediate compartment] (PMID 31226023)
29. Orf7b (-)ss sgmRNA [double membrane vesicle viral factory] => (degraded)
30. N ds sgmRNA [double membrane vesicle viral factory] => N (-)ss sgmRNA [double membrane vesicle viral factory] + N (+)ss sgmRNA [epithelial cell]
31. N (+)ss sgmRNA [epithelial cell] => N [epithelial cell] (requires Host translation complex [double membrane vesicle viral factory])
32. N (-)ss sgmRNA [double membrane vesicle viral factory] => (degraded)
33. Orf3a ds sgmRNA [double membrane vesicle viral factory] => Orf3a (-)ss sgmRNA [double membrane vesicle viral factory] + Orf3a (+)ss sgmRNA [epithelial cell]
34. Orf3a (+)ss sgmRNA [epithelial cell] => Orf3a [rough endoplasmic reticulum] (requires Host translation complex [rough endoplasmic reticulum]; PMID 31226023, 27712623)
35. Orf3a [rough endoplasmic reticulum] => Orf3a [endoplasmic reticulum-Golgi intermediate compartment] (PMID 31226023)
36. Orf3a (-)ss sgmRNA [double membrane vesicle viral factory] => (degraded)
37. Orf8 ds sgmRNA [double membrane vesicle viral factory] => Orf8 (-)ss sgmRNA [double membrane vesicle viral factory] + Orf8 (+)ss sgmRNA [epithelial cell]
38. Orf8 (+)ss sgmRNA [epithelial cell] => Orf8 [rough endoplasmic reticulum] (requires Host translation complex [rough endoplasmic reticulum]; PMID 31226023, 27712623)
39. Orf8 [rough endoplasmic reticulum] => Orf8 [endoplasmic reticulum-Golgi intermediate compartment] (PMID 31226023)
40. Orf8 (-)ss sgmRNA [double membrane vesicle viral factory] => (degraded)
41. Orf7a ds sgmRNA [double membrane vesicle viral factory] => Orf7a (-)ss sgmRNA [double membrane vesicle viral factory] + Orf7a (+)ss sgmRNA [epithelial cell]
42. Orf7a (+)ss sgmRNA [epithelial cell] => Orf7a [rough endoplasmic reticulum] (requires Host translation complex [rough endoplasmic reticulum]; PMID 31226023, 27712623)
43. Orf7a [rough endoplasmic reticulum] => Orf7a [endoplasmic reticulum-Golgi intermediate compartment] (PMID 31226023)
44. Orf7a [endoplasmic reticulum-Golgi intermediate compartment] => Orf7a [SARS-CoV-2 virion] (PMID 31226023)
45. Orf7a (-)ss sgmRNA [double membrane vesicle viral factory] => (degraded)
46. ds gRNA [double membrane vesicle viral factory] => (-)ss gRNA [double membrane vesicle viral factory] + (+)ss gRNA [double membrane vesicle viral factory]
47. (-)ss gRNA [double membrane vesicle viral factory] => (degraded)
48. Orf6 ds sgmRNA [double membrane vesicle viral factory] => Orf6 (-)ss sgmRNA [double membrane vesicle viral factory] + Orf6 (+)ss sgmRNA [epithelial cell]
49. Orf6 (+)ss sgmRNA [epithelial cell] => Orf6 [rough endoplasmic reticulum] (requires Host translation complex [rough endoplasmic reticulum]; PMID 31226023, 27712623)
50. Orf6 [rough endoplasmic reticulum] => Orf6 [endoplasmic reticulum-Golgi intermediate compartment] (PMID 31226023)
51. Orf6 (-)ss sgmRNA [double membrane vesicle viral factory] => (degraded)
52. Orf14 ds sgmRNA [double membrane vesicle viral factory] => Orf14 (-)ss sgmRNA [double membrane vesicle viral factory] + Orf14 (+)ss sgmRNA [epithelial cell]
53. Orf14 (+)ss sgmRNA [epithelial cell] => Orf14 [rough endoplasmic reticulum] (requires Host translation complex [rough endoplasmic reticulum]; PMID 31226023, 27712623)
54. Orf14 [rough endoplasmic reticulum] => Orf14 [endoplasmic reticulum-Golgi intermediate compartment] (PMID 31226023)
55. Orf14 (-)ss sgmRNA [double membrane vesicle viral factory] => (degraded)
56. Orf9b ds sgmRNA [double membrane vesicle viral factory] => Orf9b (-)ss sgmRNA [double membrane vesicle viral factory] + Orf9b (+)ss sgmRNA [epithelial cell]
57. Orf9b (+)ss sgmRNA [epithelial cell] => Orf9b [rough endoplasmic reticulum] (requires Host translation complex [rough endoplasmic reticulum]; PMID 31226023, 27712623)
58. Orf9b [rough endoplasmic reticulum] => Orf9b [endoplasmic reticulum-Golgi intermediate compartment] (PMID 31226023)
59. Orf9b (-)ss sgmRNA [double membrane vesicle viral factory] => (degraded)
60. S ds sgmRNA [double membrane vesicle viral factory] => S (-)ss sgmRNA [double membrane vesicle viral factory] + S (+)ss sgmRNA [epithelial cell]
61. S (+)ss sgmRNA [epithelial cell] => S [rough endoplasmic reticulum] (requires Host translation complex [rough endoplasmic reticulum]; PMID 31226023, 27712623)
62. S [rough endoplasmic reticulum] => S [endoplasmic reticulum-Golgi intermediate compartment] (PMID 31226023)
63. S [endoplasmic reticulum-Golgi intermediate compartment] => 2xS {N:3} [SARS-CoV-2 virion] (PMID 31226023)
64. 2xACE2 {N:2} [epithelial cell] + 2xS {N:3} [SARS-CoV-2 virion] => ACE2:SPIKE complex (2xS {N:3}:2xACE2 {N:2}) [SARS-CoV-2 virion] (stimulated by Heparan sulfate [epithelial cell]; PMID 32970989, 32142651, 32094589)
65. 2xS {N:3} [SARS-CoV-2 virion] + 2xACE2 {N:2} [epithelial cell] => ACE2:SPIKE complex (2xS {N:3}:2xACE2 {N:2}) [SARS-CoV-2 virion] (stimulated by Heparan sulfate [epithelial cell]; PMID 32970989, 32142651, 32155444, 32094589)
66. ACE2:SPIKE complex (2xS {N:3}:2xACE2 {N:2}) [SARS-CoV-2 virion] => S2 {exposed HR1-HR2-FP } [SARS-CoV-2 virion] + S1 [endosome] (catalysed by CTSB [endosome], CTSL [endosome]; PMID 32142651)
67. Nucleocapsid (2xN {oligomer}:(+)ss gRNA) [SARS-CoV-2 virion] => Nucleocapsid (2xN {oligomer}:(+)ss gRNA) [SARS-CoV-2 virion] (stimulated by ACE2:SPIKE complex (2xS {N:3}:2xACE2 {N:2}) [SARS-CoV-2 virion]; PMID 32142651, 32094589)
68. S2 {exposed HR1-HR2-FP } [SARS-CoV-2 virion] => S2 {6-HB conformation} [SARS-CoV-2 virion] (PMID 32047258)
69. Nucleocapsid (2xN {oligomer}:(+)ss gRNA) [SARS-CoV-2 virion] => Nucleocapsid (2xN {oligomer}:(+)ss gRNA) [SARS-CoV-2 virion] (PMID 31226023)
70. S (-)ss sgmRNA [double membrane vesicle viral factory] => (degraded)
71. E ds sgmRNA [double membrane vesicle viral factory] => E (-)ss sgmRNA [double membrane vesicle viral factory] + E (+)ss sgmRNA [epithelial cell]
72. E (+)ss sgmRNA [epithelial cell] => E [rough endoplasmic reticulum] (requires Host translation complex [rough endoplasmic reticulum]; PMID 31226023, 27712623)
73. E [rough endoplasmic reticulum] => E [endoplasmic reticulum-Golgi intermediate compartment] (PMID 31226023)
74. E [endoplasmic reticulum-Golgi intermediate compartment] => E [SARS-CoV-2 virion] (PMID 31226023)
75. E (-)ss sgmRNA [double membrane vesicle viral factory] => (degraded)
76. M ds sgmRNA [double membrane vesicle viral factory] => M (-)ss sgmRNA [double membrane vesicle viral factory] + M (+)ss sgmRNA [epithelial cell]
77. M (+)ss sgmRNA [epithelial cell] => M [rough endoplasmic reticulum] (requires Host translation complex [rough endoplasmic reticulum]; PMID 31226023, 27712623)
78. M [rough endoplasmic reticulum] => M [endoplasmic reticulum-Golgi intermediate compartment] (PMID 31226023)
79. M [endoplasmic reticulum-Golgi intermediate compartment] => M [SARS-CoV-2 virion] (PMID 31226023)
80. M (-)ss sgmRNA [double membrane vesicle viral factory] => (degraded)
81. Nucleocapsid (2xN {oligomer}:(+)ss gRNA) [endoplasmic reticulum-Golgi intermediate compartment] => Nucleocapsid (2xN {oligomer}:(+)ss gRNA) [SARS-CoV-2 virion] (PMID 31226023)
82. (+)ss gRNA [epithelial cell] => pp1ab [endoplasmic reticulum] (requires Host translation complex [epithelial cell]; PMID 31226023, 27712623)
83. (+)ss gRNA [epithelial cell] => pp1a [endoplasmic reticulum] (requires Host translation complex [epithelial cell]; PMID 31226023, 27712623)
84. pp1ab [endoplasmic reticulum] => pp1ab Nsp3-16 [endoplasmic reticulum] + Nsp2 [epithelial cell] + Nsp1 [epithelial cell] (catalysed by pp1ab [endoplasmic reticulum]; PMID 15564471)
85. Nsp1 [epithelial cell] inhibits Host translation [epithelial cell] (PMID 23035226)
86. Nsp1 [epithelial cell] inhibits Host translation [endoplasmic reticulum] (PMID 23035226)
87. Nsp10 [epithelial cell] + Nsp16 [epithelial cell] + Nsp15 [epithelial cell] + Nsp14 [epithelial cell] + Nsp13 [epithelial cell] + Nsp12 [epithelial cell] + Nsp9 [epithelial cell] + Nsp8 [endoplasmic reticulum] + Nsp7 [endoplasmic reticulum] + Nsp6 [endoplasmic reticulum] + Nsp3 [endoplasmic reticulum] + Nsp4 [endoplasmic reticulum] + Nsp8 [epithelial cell] + Nsp2 [epithelial cell] => Replication transcription complex [double membrane vesicle viral factory] (PMID 11907209, 30632963)
88. pp1ab Nsp3-16 [endoplasmic reticulum] => 2xpp1ab Nsp3-16 {N:2} [endoplasmic reticulum] (PMID 21203998)
89. 2xpp1ab Nsp3-16 {N:2} [endoplasmic reticulum] => pp1ab nsp6-16 [endoplasmic reticulum] + 2xNsp5 {N:2} [epithelial cell] + Nsp3-4 [endoplasmic reticulum] (catalysed by 2xpp1ab Nsp3-16 {N:2} [endoplasmic reticulum]; PMID 21203998, 15564471)
90. Nsp3-4 [endoplasmic reticulum] => Nsp3-4 {glycosylated} [endoplasmic reticulum] (PMID 15564471)
91. Nsp3-4 {glycosylated} [endoplasmic reticulum] => Nsp3 [endoplasmic reticulum] + Nsp4 [endoplasmic reticulum] (catalysed by Nsp3-4 {glycosylated} [endoplasmic reticulum]; PMID 15564471)
92. Nsp3-4 {glycosylated} [endoplasmic reticulum] => Nsp4 [endoplasmic reticulum] + Nsp3 [endoplasmic reticulum] (catalysed by Nsp3-4 {glycosylated} [endoplasmic reticulum]; PMID 15564471)
93. Endoplasmic reticulum [endoplasmic reticulum] => Double-membrane vesicle [double membrane vesicle viral factory] (modulated by Nsp4 [endoplasmic reticulum], Nsp3 [endoplasmic reticulum], Nsp6 [endoplasmic reticulum]; PMID 23943763)
94. pp1ab nsp6-16 [endoplasmic reticulum] => Nsp13 [epithelial cell] + Nsp12 [epithelial cell] + Nsp10 [epithelial cell] + Nsp9 [epithelial cell] + Nsp8 [endoplasmic reticulum] + Nsp7 [endoplasmic reticulum] + Nsp6 [endoplasmic reticulum] + Nsp16 [epithelial cell] + Nsp15 [epithelial cell] + Nsp14 [epithelial cell] (catalysed by 2xNsp5 {N:2} [epithelial cell]; PMID 11907209)
95. pp1a Nsp6-11 [endoplasmic reticulum] => Nsp6 [endoplasmic reticulum] + Nsp7 [endoplasmic reticulum] + Nsp8 [epithelial cell] + Nsp9 [epithelial cell] + Nsp10 [epithelial cell] + Nsp11 [epithelial cell] (catalysed by 2xNsp5 {N:2} [epithelial cell]; PMID 11907209)
96. Nsp15 [epithelial cell] inhibits cellular response to exogenous dsRNA [epithelial cell] (PMID 28484023)
97. pp1a [endoplasmic reticulum] => pp1a Nsp3-11 [endoplasmic reticulum] + Nsp2 [epithelial cell] + Nsp1 [epithelial cell] (catalysed by pp1a [endoplasmic reticulum]; PMID 15564471)
98. pp1a Nsp3-11 [endoplasmic reticulum] => 2xpp1a Nsp3-11 {N:2} [endoplasmic reticulum] (PMID 21203998)
99. 2xpp1a Nsp3-11 {N:2} [endoplasmic reticulum] => pp1a Nsp6-11 [endoplasmic reticulum] + Nsp3-4 [endoplasmic reticulum] + 2xNsp5 {N:2} [epithelial cell] (catalysed by 2xpp1a Nsp3-11 {N:2} [endoplasmic reticulum]; PMID 21203998, 15564471)

Genes: ACE2, PSMD1, NRP1, CTSB, CTSL, TMPRSS2, FURIN

Small molecules and drugs: Camostat mesylate, Heparan sulfate, cholesterol

Outcomes and processes: Host translation, cellular response to exogenous dsRNA